Protein complexes predicted from mass spectrometry experiments, hu.MAP 3.0, confidence level 1 of 6 (1 is the highest)
Organism: Homo sapiens

Complex 02160.1: NXN, CGB2, ANKEF1
Complex 02161.1: M6PR, TAFA1
Complex 02162.1: IL2RG, HSD17B2, MOG, SCAMP4, REEP6, PRRT1
Complex 02163.1: H1-7, TRPM3
Complex 02164.1: SOD3, ABCC10, ECSIT
Complex 02165.1: RFWD3, TRIM74
Complex 02166.1: LAPTM5, TPK1, GALNT9
Complex 02167.1: OR5K3, OR5K1
Complex 02168.1: SCG5, PLA2G4B
Complex 02169.1: ITGB2, CLEC3B, ALOX15, MMP12, STEAP4, SARAF, NT5C3A
Complex 02170.1: CDC7, DBF4
Complex 02171.1: UFL1, DDRGK1
Complex 02172.1: CDKN2A, ZNF408
Complex 02173.1: CORO6, CORO1B
Complex 02174.1: BFSP1, BMERB1
Complex 02175.1: ADORA3, TSPO, SLC5A8
Complex 02176.1: SND1, MTDH
Complex 02177.1: KANK3, FMNL3
Complex 02178.1: MYH14, FBXO40
Complex 02179.1: KIF1C, C19orf47
Complex 02180.1: IKZF1, IKZF4, IKZF2, IKZF3
Complex 02181.1: ODF1, SPATA20, ZNF566
Complex 02182.1: FZD5, OTUD6A, SLC35B4, SLC47A1, GPR21, XKR8, FZD3
Complex 02183.1: VSTM2A, POLM, ACAD8
Complex 02184.1: TNRC6A, AGO3, AGO4, TNRC6B
Complex 02185.1: ERN1, GRIN1, HGSNAT, TMEM158, ASIC4
Complex 02186.1: H2AC20, CFDP1
Complex 02187.1: DENR, MCTS1
Complex 02188.1: GLI2, CDC25C, EDEM1, SUFU
Complex 02189.1: COXFA4, HTRA3, CES3, TMEM25
Complex 02190.1: FGB, ADK, AKT1S1, SLK
Complex 02191.1: OPCML, TBCC, NTM
Complex 02192.1: RIC1, GTSF1, RGP1, ETNK2
Complex 02193.1: TSR1, DHX29
Complex 02194.1: TESPA1, BBOX1, ITPR2, ITPR3, ITPR1, BOK, IRAG1
Complex 02195.1: MSC, CRIP2
Complex 02196.1: SLC17A2, KCNT2
Complex 02197.1: RIMS1, RIMS3, RIMS2
Complex 02198.1: KLHL33, AMER1, SAV1
Complex 02199.1: RGS10, IL1R2, PRR30, DSTYK
